Organism: Synechococcus sp. (strain CC9605)

Member: 1,4-dihydroxy-2-naphthoyl-CoA hydrolase, gene Syncc9605_2435, UniProt Q3AGW5, EC 3.1.2.28
  1,4-dihydroxy-2-naphthoyl-CoA + H2O = 1,4-dihydroxy-2-naphthoate + CoA + H(+) [RHEA:26309]
  Function: Catalyzes the hydrolysis of 1,4-dihydroxy-2-naphthoyl-CoA (DHNA-CoA) to 1,4-dihydroxy-2-naphthoate (DHNA), a reaction involved in phylloquinone (vitamin K1) biosynthesis.
  Evidence for the pathway: by sequence model
Member: 2-succinyl-5-enolpyruvyl-6-hydroxy-3-cyclohexene-1-carboxylate synthase, gene menD (Syncc9605_1122), UniProt Q3AKK3, EC 2.2.1.9
  isochorismate + 2-oxoglutarate + H(+) = 5-enolpyruvoyl-6-hydroxy-2-succinyl-cyclohex-3-ene-1-carboxylate + CO2 [RHEA:25593]
  Cofactors: Mg(2+), Mn(2+), thiamine diphosphate
  Evidence for the pathway: by sequence model

Pathway: phylloquinone biosynthesis (cofactor biosynthesis) in Synechococcus sp. (strain CC9605).
